Metabolism Characteristics of Th17 and Regulatory T Cells in Autoimmune Diseases
Metabolism Characteristics of Th17 and Regulatory T Cells in Autoimmune Diseases. Yan Qin, et al. Front Immunol. 2022;13:828191. PMC8913504, F3

The IL-2/IL-2R signaling pathways control the lineage choice of Th17 and Treg cells. The co-expression of IL-2Rα, IL-2Rβ and γc is essential for IL-2 binding to cell. IL-2 regulation of Treg cells is mediated by the PI3K-Akt and JAK-STAT5 pathway. JAK-STAT5 pathway promotes Treg cells differentiation, and inhibiting transcription of the IL-17, thereby suppressing Th17 cell. In addition, IL-2 can activate mTOR through PI3K-AKT and promote the differentiation of CD4+ T into Th17 cells. IL-2R, interleukin-2 receptor; P, phosphorylate; PDK, phosphoinositide-dependent kinase.

Text mining of the figure suggests these Homo sapiens genes: JAK1, IL2RB, MTOR, IL2RA, FOXP3
